ARHGAP32
Type: protein
Organism: Homo sapiens
Identifier: A7KAX9
Protein name: Rho GTPase-activating protein 32

Curated causal relations that act on it:
- GAB1 (GRB2-associated-binding protein 1) up-regulates ARHGAP32 by relocalization.
  Evidence (PMID 12819203; Homo sapiens): Gc-gap, a rho family gtpase-activating protein that interacts with signaling adapters gab1 and gab2.
- GAB2 (GRB2-associated-binding protein 2) up-regulates ARHGAP32 by relocalization.
  Evidence (PMID 12819203; Homo sapiens): Gc-gap, a rho family gtpase-activating protein that interacts with signaling adapters gab1 and gab2we propose that gab1 and gab2 in cooperation with other adapter molecules might regulate the cellular localization of gc-gap under specific stimuli.
- NTRK1 (High affinity nerve growth factor receptor) up-regulates ARHGAP32 by relocalization.
  Evidence (PMID 12446789; Homo sapiens): Grit translocation was regulated by receptor stimulation